Arginine and proline metabolism and Atrazine degradation in Kluyveromyces lactis NRRL Y-1140
Subsystem of OptFlux repository model iOD907, a genome-scale metabolic model of Kluyveromyces lactis NRRL Y-1140. It holds 1 reaction and 1 gene.

- C00001 H2O + C01010 Urea-1-carboxylate → 2 C00011 CO2 + 2 C00014 NH3 in the cytoplasmic. R00005 C3 (Urea-1-carboxylate+H2O=>2CO2+2NH3) (EC 3.5.1.54), encoded by DUR1_2_KLULA_KLLA0E08119g.